Biosynthesis of various secondary metabolites - part 3 (SABIO-RK pathway)

1. Phosphate + Diphosphate + S-Adenosyl-L-methionine <-> ATP + H2O + L-Methionine
   methionine adenosyltransferase (EC 2.5.1.6): Bacillus subtilis metK (P54419); Escherichia coli metK (P0A817); Mammalia; Rattus norvegicus Mat2a (P18298)
   activators (+): Cs+; K+; Li+; Mg2+; NH4+; Na+; TI+
   inhibitors (-): Adenylyl imidodiphosphate; S-Carbamylcysteine; Triphosphate
   cofactors: Mg2+
2. 3 S-Adenosyl-L-methionine <-> 3 5'-Deoxy-5'-(methylthio)adenosine + Nicotianamine
3. H+ + L-Lysine + NADPH + O2 <-> H2O + NADP+ + N6-Hydroxy-L-lysine
4. L-Serine + Acetyl-CoA <-> Coenzyme A + O-Acetyl-L-serine
   serine O-acetyltransferase (EC 2.3.1.30): Arabidopsis thaliana SAT3 (Q39218), SAT5 (Q42538), SAT1 (Q42588), SAT2 (Q8S895), SAT4 (Q8W2B8); Escherichia coli cysE (P0A9D4), cysE (P0A9D5), cysE (P0A9D6); Haemophilus influenzae cysE (P43886); Trypanosoma cruzi SAT (Q9BKB1)
   Acyltransferases (EC 2.3.1): Schizosaccharomyces pombe cys2 (Q10341)
   inhibitors (-): Cysteine; Glycine; L-Cysteine; S-Methyl-L-cysteine; desulfo-CoA
5. Acetyl-CoA + N6-Hydroxy-L-lysine <-> Coenzyme A + N6-Acetyl-N6-hydroxy-L-lysine
6. L-Ornithine <-> D-Ornithine
   ornithine racemase (EC 5.1.1.12): Thermotoga maritima TM_1597 (Q9X1T3)
   cofactors: Pyridoxal phosphate
7. 2-Oxoglutarate + Nicotianamine <-> L-Glutamate + 3''-Deamino-3''-oxonicotianamine
8. O2 + 2-Oxoglutarate + 2'-Deoxymugineic acid <-> CO2 + Succinate + Mugineic acid
9. O2 + 2-Oxoglutarate + Mugineic acid <-> CO2 + Succinate + 3-Epihydroxymugineic acid
10. O2 + 2-Oxoglutarate + 2'-Deoxymugineic acid <-> CO2 + Succinate + 3-Epihydroxy-2'-deoxymugineic acid
11. NAD+ + 2'-Deoxymugineic acid <-> NADH + H+ + 3''-Deamino-3''-oxonicotianamine
12. NADP+ + 2'-Deoxymugineic acid <-> H+ + NADPH + 3''-Deamino-3''-oxonicotianamine
13. Glycerone phosphate + L-Aspartate 4-semialdehyde <-> 2-Amino-4,5-dihydroxy-6-one-heptanoate-7-phosphate
   Aldehyde-lyases (EC 4.1.2): Streptomyces griseus griI (A0JC77)
14. 2-Amino-4,5-dihydroxy-6-one-heptanoate-7-phosphate <-> Phosphate + 2 H2O + 3-Amino-4-hydroxybenzoic acid
   Amine-lyases (EC 4.3.3): Streptomyces griseus griH (A0JC76)
   cofactors: Mn2+